Pathway figure: Small Molecule Agents Targeting PD-1 Checkpoint Pathway for Cancer Immunotherapy: Mechanisms of Action and Other Considerations for Their Advanced Development
Paper: Small Molecule Agents Targeting PD-1 Checkpoint Pathway for Cancer Immunotherapy: Mechanisms of Action and Other Considerations for Their Advanced Development. Pottayil G. Sasikumar, et al. Front Immunol. 2022;13:752065. PMC9108255, F6
Possible Homo sapiens genes, matched automatically to the figure's text: PDCD1, RPL17, CD274, SOD1

Caption: Two distinct mechanisms leading to functional antagonism with reported small molecule PD-L1 inhibitors.
